RBM38: pathway-derived functional interactions
Reactome functional interaction network. Organism: Homo sapiens.

RBM38 is acted on by [expression control] TCF12.